BCKDHB (Homo sapiens): relations recorded in HumanCyc
These relations were computed from reaction records, so a cited paper may support only one of the underlying steps.

BCKDHB catalyses a step that follows the step catalysed by AANAT [PMID 2365818, 3718468, 9621512, 10722724, 13084583]; ABHD5 [PMID 2365818, 3718468, 9621512]; ACAA1 [PMID 2365818, 3718468, 9621512]; ACOT1 [PMID 2365818, 3718468, 9621512, 16940157]; ACOT12 [PMID 2365818, 3718468, 9621512]; ACOT2 [PMID 1429740, 2188967, 2365818, 2699399, 2914958, 3718468 and 21 more]; ACOT4 [PMID 2365818, 3718468, 9621512, 16940157]; ACOT7 [PMID 1429740, 2365818, 2699399, 2914958, 3718468, 9153233 and 11 more]; ACOT8 [PMID 2365818, 3718468, 9621512]; ACOT9 [PMID 2188967, 2365818, 3718468, 7918575, 9621512, 10745006 and 8 more]; AGPAT1 [PMID 838734, 2365818, 3718468, 9621512]; AGPAT2 [PMID 2365818, 3718468, 9621512]; AGPAT3 [PMID 2365818, 3718468, 9621512]; AGPAT4 [PMID 2365818, 3718468, 9621512]; AGPAT5 [PMID 2365818, 3718468, 9621512]; ALAS1 [PMID 1429740, 1939222, 2095458, 2188967, 2263504, 2365818 and 10 more]; ALAS2 [PMID 1429740, 1939222, 2095458, 2188967, 2263504, 2365818 and 10 more]; AWAT1 [PMID 2365818, 3718468, 9621512]; AWAT2 [PMID 2365818, 3718468, 9621512]; BAAT [PMID 2365818, 3718468, 9621512]; CERS1 [PMID 2365818, 3718468, 9621512, 9872981]; CERS2 [PMID 2365818, 3718468, 9621512, 18165233, 20110363]; CERS3 [PMID 2365818, 3718468, 9621512, 22038835]; CERS4 [PMID 2365818, 3718468, 9621512, 12912983]; CERS5 [PMID 2365818, 3718468, 9621512, 16100120].
BCKDHB catalyses a step that follows the step catalysed by CERS6 [PMID 2365818, 3718468, 9621512, 15823095, 25295788]; CHAT [PMID 2365818, 3718468, 9621512]; CLYBL [PMID 2365818, 3718468, 9621512, 24334609]; COASY [PMID 2365818, 3718468, 9621512, 11923312]; CPT1A [PMID 2365818, 3718468, 9621512, 29425493]; CPT1B [PMID 2365818, 3718468, 9344464, 9621512]; CPT1C [PMID 2365818, 3718468, 9621512]; CPT2 [PMID 1429740, 1528846, 2365818, 2699399, 2914958, 3718468 and 2 more]; CRAT [PMID 1429740, 2365818, 2699399, 2914958, 3718468, 3759988 and 4 more]; CROT [PMID 2365818, 3718468, 9621512, 10486279]; DGAT1 [PMID 2365818, 3718468, 9621512]; DGAT2 [PMID 2365818, 3718468, 9621512]; DLAT [PMID 2198287, 2365818, 3718468, 9621512]; ELOVL1 [PMID 2365818, 3718468, 9621512, 23689133]; ELOVL2 [PMID 2365818, 3718468, 9621512, 12371743]; ELOVL4 [PMID 2365818, 3718468, 9621512, 18329855]; ELOVL5 [PMID 2365818, 3718468, 9621512, 10970790]; ELOVL6 [PMID 2365818, 3718468, 9621512, 11567032]; ELOVL7 [PMID 2365818, 3718468, 9621512, 21959040]; FAR1 [PMID 2365818, 3718468, 9621512, 15220348]; FAR2 [PMID 2365818, 3718468, 9621512]; FASN [PMID 2365818, 3718468, 7567999, 9621512]; GCAT [PMID 1429740, 2263504, 2365818, 2699399, 2914958, 3718468 and 3 more]; GLYAT [PMID 657530, 931988, 1429740, 2188967, 2365818, 2699399 and 14 more]; GLYATL1 [PMID 931988, 2188967, 2365818, 3705620, 3718468, 7802672 and 5 more].
BCKDHB catalyses a step that follows the step catalysed by GLYATL2 [PMID 931988, 2188967, 2365818, 3705620, 3718468, 7802672 and 5 more]; GNPAT [PMID 2365818, 3718468, 9536089, 9621512]; GNPNAT1 [PMID 2365818, 3718468, 9621512]; GPAM [PMID 2365818, 3718468, 9621512]; GPAT2 [PMID 2365818, 3718468, 9621512]; GPAT3 [PMID 2365818, 3718468, 9621512]; GPAT4 [PMID 2365818, 3718468, 9621512]; HGSNAT [PMID 2365818, 3718468, 9621512]; HMGCR [PMID 2365818, 3718468, 9621512, 10698924]; HMGCS1 [PMID 2365818, 3718468, 7913309, 9621512]; HMGCS2 [PMID 1429740, 2188967, 2365818, 2699399, 2914958, 3718468 and 8 more]; KAT2A [PMID 2365818, 3718468, 9621512, 29211711]; LCLAT1 [PMID 2365818, 3718468, 9621512]; LPCAT1 [PMID 2365818, 3718468, 9621512]; LPCAT2 [PMID 2365818, 3718468, 9621512]; LPCAT3 [PMID 2365818, 3718468, 9621512]; LPCAT4 [PMID 2365818, 3718468, 9621512]; LRAT [PMID 2365818, 3718468, 9621512]; MBOAT1 [PMID 2365818, 3718468, 9621512]; MBOAT2 [PMID 2365818, 3718468, 9621512]; MBOAT7 [PMID 2365818, 3718468, 9621512]; MOGAT1 [PMID 2365818, 3718468, 9621512]; MOGAT2 [PMID 2365818, 3718468, 9621512]; MOGAT3 [PMID 2365818, 3718468, 9621512]; NAA20 [PMID 2365818, 3718468, 9621512, 18570629].
BCKDHB catalyses a step that follows the step catalysed by NAA25 [PMID 2365818, 3718468, 9621512, 18570629]; NAGS [PMID 1429740, 2188967, 2365818, 2699399, 2914958, 3718468 and 11 more]; NAT1 [PMID 2365818, 3718468, 9621512]; NAT2 [PMID 2365818, 3718468, 9621512]; NAT8 [PMID 2365818, 3718468, 9621512]; NMT1 [PMID 2365818, 3718468, 9621512]; NMT2 [PMID 2365818, 3718468, 9621512]; SAT1 [PMID 2365818, 3718468, 7873553, 9621512]; SAT2 [PMID 2365818, 3718468, 9621512]; SOAT1 [PMID 2365818, 3718468, 9020103, 9621512, 9857049]; SOAT2 [PMID 2365818, 3718468, 9621512, 9756920]; SPTLC1 [PMID 2365818, 3718468, 9363775, 9621512]; SPTLC2 [PMID 2365818, 3718468, 9363775, 9621512]; SPTLC3 [PMID 2365818, 3718468, 9363775, 9621512]; SPTSSA [PMID 2365818, 3718468, 9363775, 9621512].
BCKDHB catalyses a step that precedes the step catalysed by CLYBL [PMID 3718468, 24334609].